3,3'-dichlorobiphenyl
Homo sapiens, Comparative Toxicogenomics Database, MeSH C029906

3,3'-dichlorobiphenyl results in increased expression of mRNA:
- SGPL1 (PMID 34627992)

3,3'-dichlorobiphenyl metabolite binds to protein:
- SULT2A1 (PMID 24508592)

Interactions in context:
- 3,3'-dichlorobiphenyl inhibits the reaction [Metribolone results in increased activity of AR protein] (PMID 18324785)
- CAT protein results in decreased susceptibility to 3,3'-dichlorobiphenyl metabolite (PMID 23997111)
- SOD1 protein results in decreased susceptibility to 3,3'-dichlorobiphenyl metabolite (PMID 23997111)
- SULT1A1 protein results in increased sulfation of 3,3'-dichlorobiphenyl metabolite (PMID 23584369)
- 3,3'-dichlorobiphenyl metabolite inhibits the reaction [SULT2A1 protein results in increased sulfation of Dehydroepiandrosterone] (PMID 24508592)
- 3,3'-dichlorobiphenyl metabolite inhibits the reaction [1-anilino-8-naphthalenesulfonate binds to TTR protein] (PMID 23584369)

Effects on cell and tissue processes:
- 3,3'-dichlorobiphenyl analog inhibits the reaction [TTR protein results in increased amyloid fibril formation] (PMID 25595224)
- 3,3'-dichlorobiphenyl affects ceramide biosynthetic process, in Neurons, Cell Line, Tumor (PMID 34627992)
- [3,3'-dichlorobiphenyl affects ceramide biosynthetic process] which results in decreased abundance of ceramide 1-phosphate, in Neurons, Cell Line, Tumor (PMID 34627992)
- [3,3'-dichlorobiphenyl affects ceramide biosynthetic process] which results in decreased abundance of Lactosylceramides, in Neurons, Cell Line, Tumor (PMID 34627992)
- 3,3'-dichlorobiphenyl affects ganglioside metabolic process, in Neurons, Cell Line, Tumor (PMID 34627992)
- [3,3'-dichlorobiphenyl affects ganglioside metabolic process] which results in decreased abundance of G(M3) Ganglioside, in Neurons, Cell Line, Tumor (PMID 34627992)
- 3,3'-dichlorobiphenyl affects sphingosine biosynthetic process, in Neurons, Cell Line, Tumor (PMID 34627992)
- [3,3'-dichlorobiphenyl affects sphingosine biosynthetic process] which results in decreased abundance of dihydrosphingosine 1-phosphate, in Neurons, Cell Line, Tumor (PMID 34627992)
- [3,3'-dichlorobiphenyl affects sphingosine biosynthetic process] which results in decreased abundance of Sphingosine, in Neurons, Cell Line, Tumor (PMID 34627992)
